Chrm1 (MGI:MGI:88396)
Organism: Mus musculus
Type: Gene Ontology causal activity model

Annotated activities:
- Chrm1 acts causally upstream of or within positive regulation of monoatomic ion transport [sequence orthology: PMID 14657398]
- Chrm1 acts causally upstream of or within regulation of locomotion [mutant phenotype: PMID 11752469]